An enzyme

## Reaction
plastoquinol + 2 oxidized plastocyanin + 2 H+[side 1] = plastoquinone + 2 reduced plastocyanin + 4 H+[side 2]

## Reactions in KEGG
Plastoquinol-9 + 2 Oxidized plastocyanin + 2 H+ <=> Plastoquinone-9 + 2 Reduced plastocyanin + 4 H+ (R08409)
Plastoquinol + 2 Oxidized plastocyanin + 2 H+ <=> Plastoquinone + 2 Reduced plastocyanin + 4 H+ (R03817)

## Substrates
plastoquinol; oxidized plastocyanin; H+[side 1]

## Products
plastoquinone; reduced plastocyanin; H+[side 2]

## Pathways
Photosynthesis (map00195)
Metabolic pathways (map01100)

This enzyme is plastoquinol---plastocyanin reductase.
EC 7.1.1.6
Class: Translocases > Catalysing the translocation of protons > Linked to oxidoreductase reactions
Systematic name: plastoquinol:oxidized-plastocyanin oxidoreductase
Also called: plastoquinol/plastocyanin oxidoreductase; cytochrome f/b6 complex; cytochrome b6f complex

## Comment
Contains two b-type cytochromes, two c-type cytochromes (cn and f), and a [2Fe-2S] Rieske cluster. The enzyme plays a key role in photosynthesis, transferring electrons from photosystem II (EC 1.10.3.9) to photosystem I (EC 1.97.1.12). Cytochrome c-552 can act as acceptor instead of plastocyanin, but more slowly. In chloroplasts, protons are translocated through the thylakoid membrane from the stroma to the lumen. The mechanism occurs through the Q cycle as in EC 7.1.1.8, quinol---cytochrome-c reductase (complex III) and involves electron bifurcation.

## Orthologs
cytochrome b6-f complex iron-sulfur subunit (petC, K02636): Arabidopsis PETC

## History
EC 7.1.1.6 created 1984 as EC 1.10.99.1, transferred 2011 to EC 1.10.9.1, transferred 2018 to EC 7.1.1.6

## References
Hurt E and Hauska G. A cytochrome f/b6 complex of five polypeptides with plastoquinol-plastocyanin-oxidoreductase activity from spinach chloroplasts. Eur J Biochem 117:591-5 (1981) PMID:6269845
Cramer WA and Zhang H. Consequences of the structure of the cytochrome b6f complex for its charge transfer pathways. Biochim Biophys Acta 1757:339-45 (2006) PMID:16787635
